EC 3.4.21.2: chymotrypsin C

Other names: caldecrin
Class: Hydrolases (EC 3.-.-.-) > Acting on peptide bonds (peptidases) (EC 3.4.-.-) > Serine endopeptidases (EC 3.4.21.-)
Reaction catalysed:
- Preferential cleavage: Leu-|-Xaa, Tyr-|-Xaa, Phe-|-Xaa, Met-|-Xaa, Trp-|-Xaa, Gln-|-Xaa, Asn-|-Xaa
Comments:
- Reacts more readily with Tos-Leu-CH2Cl than Tos-Phe-CH2Cl, in contrast to chymotrypsin.
- Belongs to peptidase family S1.

Swiss-Prot proteins (4 in 4 organisms):
- Bos taurus (Bovine): CTRC (Q7M3E1)
- Homo sapiens (Human): CTRC (Q99895)
- Mus musculus (Mouse): Ctrc (Q3SYP2)
- Rattus norvegicus (Rat): Ctrc (P55091)
